Organism: Geobacter sulfurreducens (strain ATCC 51573 / DSM 12127 / PCA)

Sub-pathway: protein N(6)-(lipoyl)lysine from octanoyl-[acyl-carrier-protein]
Step 1 of 2: Octanoyltransferase, gene lipB (GSU2434), UniProt Q74AE2, EC 2.3.1.181
  octanoyl-[ACP] + L-lysyl-[protein] = N(6)-octanoyl-L-lysyl-[protein] + holo-[ACP] + H(+) [RHEA:17665]
  Location: Cytoplasm
  Evidence for the pathway: by sequence model
Step 2 of 2: Lipoyl synthase, gene lipA (GSU0380), UniProt P61196, EC 2.8.1.8
  [[Fe-S] cluster scaffold protein carrying a second [4Fe-4S](2+) cluster] + N(6)-octanoyl-L-lysyl-[protein] + 2 oxidized [2Fe-2S]-[ferredoxin] + 2 S-adenosyl-L-methionine + 4 H(+) = [[Fe-S] cluster scaffold protein] + N(6)-[(R)-dihydrolipoyl]-L-lysyl-[protein] + 4 Fe(3+) + 2 hydrogen sulfide + 2 5'-deoxyadenosine + 2 L-methionine + 2 reduced [2Fe-2S]-[ferredoxin] [RHEA:16585]
  Cofactors: [4Fe-4S] cluster
  Location: Cytoplasm
  Function: Catalyzes the radical-mediated insertion of two sulfur atoms into the C-6 and C-8 positions of the octanoyl moiety bound to the lipoyl domains of lipoate-dependent enzymes, thereby converting the octanoylated domains into lipoylated derivatives.
  Evidence for the pathway: by sequence model

Pathway: protein lipoylation via endogenous pathway (protein modification) in Geobacter sulfurreducens (strain ATCC 51573 / DSM 12127 / PCA).
